MYBBP1A (MYB binding protein (P160) 1a)
Signalling relations curated in SPIKE. Organism: Homo sapiens.

- Upstream: ATR regulates (effect not stated) MYBBP1A by phosphorylation. Stokes et al (Comb Lab) [Stokes 2007, PMID 18077418]
- Interacts with: AR (IP) [PMID 16713569]; NR2E3 (IP) [PMID 17255935]; MAP3K14 (IP) [PMID 14743216]; RBBP7 (IP) [PMID 17255935]; LYAR (IP) [PMID 17353931]; DHX30 (IP) [PMID 17255935]; MYC (IP) [PMID 17353931]; NFKB2 (IP) [PMID 14743216]; DDX56 (IP) [PMID 17353931]